Glycan: (GalNAc)1 (GlcNAc)1 (Ser/Thr)1
KEGG glycan G00031

[Properties]
* Mass: 406.4 (Ser/Thr)
* Composition: (GalNAc)1 (GlcNAc)1 (Ser/Thr)1

[Pathways]
* Mucin type O-glycan biosynthesis (map00512)
* Metabolic pathways (map01100)

[Modules]
* O-glycan biosynthesis, mucin type core (M00056)

[Cross-references]
* GlyTouCan: G00041MO
* JCGGDB: JCGG-STR015955
